Ortholog: nicotinate dehydrogenase large molybdopterin subunit
KEGG ortholog K20447
Symbol: ndhL
EC: 1.17.1.5

Reactions catalysed
Nicotinate + NADP+ + H2O <=> 6-Hydroxynicotinate + NADPH + H+ (R01720)

Pathways
Nicotinate and nicotinamide metabolism (map00760)
Metabolic pathways (map01100)
Microbial metabolism in diverse environments (map01120)

Functional classification
Enzymes > 1. Oxidoreductases > 1.17  Acting on CH or CH2 groups > 1.17.1  With NAD+ or NADP+ as acceptor > 1.17.1.5  nicotinate dehydrogenase

Cross-references
COG: COG1529
GO: 0050138

References
Alhapel A et al. Molecular and functional analysis of nicotinate catabolism in Eubacterium barkeri. Proc Natl Acad Sci U S A 103:12341-6 (2006) doi:10.1073/pnas.0601635103
